# BltR regulon

Organism: Bacillus amyloliquefaciens FZB42
Source: RegPrecise 3
Regulator type: Transcription factor
Regulation mode: activator
Size: 2 genes in 1 operons
Method: comparative genomics reconstruction; positions are relative to the first gene's start codon

Regulated operons:
Operon bltD-ydhB
  Site: GACTATACGGTAACCATATCCTT at -120 (score 6.4)
  bltD (RBAM_006040): Spermine/spermidine acetyltransferase
  ydhB (RBAM_006030): Hypothetical secreted protein

Biological process: Multidrug resistance
Regulator family: MerR
Regulator locus tag: RBAM_006050
Regulog: BltR - Bacillales
